# Betrixaban Predicted Metabolism Pathway new (PW175981)

Organism: Homo sapiens
Category: Metabolic

## Proteins
Cytochrome P450 3A4 (CYP3A4, P08684)

## Compounds and other labels in the diagram
Liver

## Summary
Metabolites of Betrixaban are predicted with biotransformer.

## References
PMID 35536252